Organism: Bos taurus
Type: enzyme
Specific function: The muscarinic acetylcholine receptor mediates various cellular responses, including inhibition of adenylate cyclase, breakdown of phosphoinositides and modulation of potassium channels through the action of G proteins. Primary transducing effect is adenylate cyclase inhibition. Signaling promotes phospholipase C activity, leading to the release of inositol trisphosphate (IP3); this then triggers calcium ion release into the cytosol (By similarity).

## Associated metabolites
Adenosine monophosphate; Potassium

Protein: Muscarinic acetylcholine receptor M2 (gene CHRM2, UniProt P41985, BMDBP01818)